Pathway figure: Adversarial functional module (AFM) pairs
Paper: Identification and characterization of functional modules reflecting transcriptome transition during human neuron maturation. Zhisong He, et al. BMC Genomics. 2018;19:262. PMC5905132, Fig. 2
Text mining of the figure suggests these Homo sapiens genes: RHO, RHPN2, TAX1BP3, RTKN, AP2S1, PPP2CB, AP2A1, DNM1, CLTB, AP2B1, AP2M1, CBL

Caption: Two examples of adversarial functional module (AFM) pairs. Each circle represents one gene. Edges show annotated PPIs in Reactome among genes in the two functional modules. Colors of circles show expression alteration scores. The upper panel shows the AFM pair M4-M14. Circles with grey border show genes in the network which participate in the pathway “RHO GTPases activates rhotekin and rhophilins”, with PPIs among them shown by the wider grey lines. The lower panel show the AFM pair M32-M39. Circles with grey border show genes which participate in the pathway “Clathrin-mediated endocytosis”. Interactions connecting genes participating in the pathway “Spry regulation of FGF signaling” are shown as blue lines, and interactions connecting genes in the pathway “EPH-ephrin mediated repulsion of cells” are shown as pink lines
